SynGO synapse annotation of Plcb3
GO-CAM causal activity model. Organism: Mus musculus.
Rationale: The (sub)cellular distribution of PLC beta3 is studied in mouse brain using immunocytochemistry, subcellular fractionation and immuno electron microscopy. PLC B3 was almost exclusively detected in the cerebellum. Using immuno electron microscopy (HRP and immuno gold, pre- and post embedding), PLC B3 was found in dendrites and dendritic spines (figure 5). Although mostly cytoplasmatic, considerable amount was detected at the plasma membrane. No signal was detected in the presynaptic terminal. Subcellular fractionation experiments are in line with a postsynaptic localization of PLC B3 (figure 6). The antibody used is characterized with KO controls (western blot and immunocytochemistry, Figure 1).. Experimental description: C57BL / 6 and PLCb3-KO (Xie et al., 1999) mice at 2-3 months of age were used throughout the experiments. They were treated according to the guidelines for the care and use of laboratory animals of Hokkaido University School of Medicine.
Gene products: Plcb3

Annotated activities:
1. activity of Plcb3 [cell fractionation, electron microscopy, immunodetection assay, qualitative western immunoblotting: PMID 17298601]
   occurs in: postsynaptic cytosol (part of cerebellum) [PMID 17298601]